Organism: Caldicellulosiruptor bescii (strain ATCC BAA-1888 / DSM 6725 / KCTC 15123 / Z-1320) (Anaerocellum thermophilum)

Sub-pathway: protein N(6)-(lipoyl)lysine from octanoyl-[acyl-carrier-protein]
Step 1 of 2: Octanoyltransferase, gene lipB (Athe_0700), UniProt B9MQ23, EC 2.3.1.181
  octanoyl-[ACP] + L-lysyl-[protein] = N(6)-octanoyl-L-lysyl-[protein] + holo-[ACP] + H(+) [RHEA:17665]
  Location: Cytoplasm
  Evidence for the pathway: by sequence model
Step 2 of 2: Lipoyl synthase, gene lipA (Athe_0701), UniProt B9MQ24, EC 2.8.1.8
  [[Fe-S] cluster scaffold protein carrying a second [4Fe-4S](2+) cluster] + N(6)-octanoyl-L-lysyl-[protein] + 2 oxidized [2Fe-2S]-[ferredoxin] + 2 S-adenosyl-L-methionine + 4 H(+) = [[Fe-S] cluster scaffold protein] + N(6)-[(R)-dihydrolipoyl]-L-lysyl-[protein] + 4 Fe(3+) + 2 hydrogen sulfide + 2 5'-deoxyadenosine + 2 L-methionine + 2 reduced [2Fe-2S]-[ferredoxin] [RHEA:16585]
  Cofactors: [4Fe-4S] cluster
  Location: Cytoplasm
  Function: Catalyzes the radical-mediated insertion of two sulfur atoms into the C-6 and C-8 positions of the octanoyl moiety bound to the lipoyl domains of lipoate-dependent enzymes, thereby converting the octanoylated domains into lipoylated derivatives.
  Evidence for the pathway: by sequence model

Pathway: protein lipoylation via endogenous pathway (protein modification) in Caldicellulosiruptor bescii (strain ATCC BAA-1888 / DSM 6725 / KCTC 15123 / Z-1320) (Anaerocellum thermophilum).
